L-Fucose (cpd00751) in ModelSEED biochemistry

formula C6H12O5, charge 0, mass 164.0; SMILES C[C@@H]1OC(O)[C@@H](O)[C@H](O)[C@@H]1O; InChIKey SHZGCJCMOBCMKK-DHVFOXMCSA-N

Synonyms: (-)-L-Fucose; (3S,4R,5R,6S)-6-methyloxane-2,3,4,5-tetrol; (3S,4R,5R,6S)-6-methyltetrahydropyran-2,3,4,5-tetrol; (3S,4R,5S,6S)-6-methyloxane-2,3,4,5-tetrol; 6-Deoxy-L-galactose; 6-deoxy-L-galactopyranose; L-(-)-Fucose; L-Fucopyranoses

KEGG C01019; MetaCyc L-FUCOSE, L-Fucopyranoses; ChEBI 2181; BiGG fuc__L

Formed in:
- H2O + Methyl-2-alpha-L-fucopyranosyl-beta-D-galactoside <=> L-Fucose + Methyl beta-D-galactoside (rxn02977, EC 3.2.1.63)
- H+ [outside] + L-Fucose [outside] <=> H+ [inside] + L-Fucose [inside] (rxn05691)
- H2O + alpha-L-Fucoside <=> Alcohol + L-Fucose (rxn06328, EC 3.2.1.51)
- H2O => L-Fucose + Methyl beta-D-galactoside (rxn07051, EC 3.2.1.63)
- L-Fucose [inside] <=> L-Fucose [outside] (rxn08540)
- H2O + 3-Alpha-L-Fucosyl-NAc-Glycoprotein <=> L-Fucose + N-acetyl-a-D-glucosaminyl-glycoproteins (rxn17900, EC 3.2.1.111)
- H2O + alpha-L-Fucoside <=> L-Fucose + Alcohols (rxn19147, EC 3.2.1.51)
- H2O + (Gal)1(LFuc)1(Me)1 <=> L-Fucose + Methyl beta-D-galactoside (rxn39609)
- aldehydo-L-fucose <=> L-Fucose (rxn41892)
- Plant-Arabinogalactans-II <=> Galactose + D-Mannose + L-Fucose + L-Arabinofuranose + GLUCURONATE (rxn43385)
- H2O + XLFG xyloglucan oligosaccharide <=> L-Fucose + XLLG xyloglucan oligosaccharide (rxn43462, EC 3.2.1.51)
- Xyloglucan <=> D-Glucose + beta D-Galactose + L-Fucose + alpha-D-Xylose (rxn43704)
- H2O + XXFG xyloglucan oligosaccharide <=> L-Fucose + XXLG xyloglucan oligosaccharide (rxn45296)
- H2O + an alpha-L-fucoside <=> Alcohol + L-Fucose (rxn48743)
- H2O + IV2Fuc-nLc4Cer <=> L-Fucose + a neolactoside nLc4Cer(d18:1(4E)) (rxn52579)
- H2O + a neolactoside IV(2)-alpha-Fuc-nLc4Cer(d18:0) <=> L-Fucose + a neolactoside nLc4Cer(d18:0) (rxn52787)
- H2O + alpha-L-fucopyranosyl-(1->6)-D-galactopyranose <=> Galactose + L-Fucose (rxn57016)
- H2O + 3-Alpha-L-Fucosyl-NAc-Glycoprotein <=> L-Fucose + D-Gal-NAc--Glycoproteins (rxn59047)
- H2O + alpha-L-fucopyranosyl-(1->3)-N-acetyl-D-glucosamine => N-Acetyl-D-glucosamine + L-Fucose (rxn59585)
Consumed in:
- ATP + L-Fucose <=> ADP + H+ + L-Fucose 1-phosphate (rxn02262, EC 2.7.1.52)
- L-Fucose <=> L-Fuculose (rxn02263, EC 5.3.1.25, 5.3.1.3)
- NAD + L-Fucose <=> NADH + H+ + L-Fucono-1,5-lactone (rxn14044, EC 1.1.1.122)
- L-Fucose + Protein N-pros-phosphohistidine <=> L-Fucose 1-phosphate + Protein histidine (rxn15825, EC 2.7.1.69)
- L-Fucose + Myxol <=> H2O + myxol-2' fucoside (rxn21000)